Curated chemical-gene interactions, Comparative Toxicogenomics Database
Organism: Homo sapiens

Interactions in context:
- the compound inhibits the reaction [pregna-4,17-diene-3,16-dione results in decreased activity of NR1H4 protein] (PMID 25257666)

Compound: parbendazole (MeSH C100292)
